Demerecviridae HNH endonuclease
KEGG ortholog K27399

## Functional classification
* KEGG Orthology (KO) > Not Included in Pathway or Brite > Unclassified: genetic information processing > Viral proteins
